Amino Sugar and Nucleotide Sugar Metabolism I (SMP0000905, PW000886)

Organism: Escherichia coli
Category: Metabolite Pathway / Metabolic

Summary
The synthesis of amino sugars and nucleotide sugars starts with the phosphorylation of N-Acetylmuramic acid (MurNac) through its transport from the periplasmic space to the cytoplasm. Once in the cytoplasm, MurNac and water undergo a reversible reaction through a N-acetylmuramic acid 6-phosphate etherase, producing a D-lactic acid and N-Acetyl-D-Glucosamine 6-phosphate. This latter compound can also be introduced into the cytoplasm through a phosphorylating PTS permase in the inner membrane that allows for the transport of N-Acetyl-D-glucosamine from the periplasmic space. N-Acetyl-D-Glucosamine 6-phosphate can also be obtained from chitin dependent reactions. Chitin is hydrated through a bifunctional chitinase to produce chitobiose. This in turn gets hydrated by a beta-hexosaminidase to produce N-acetyl-D-glucosamine. The latter undergoes an atp dependent phosphorylation leading to the production of N-Acetyl-D-Glucosamine 6-phosphate. N-Acetyl-D-Glucosamine 6-phosphate is then be deacetylated in order to produce Glucosamine 6-phosphate through a N-acetylglucosamine-6-phosphate deacetylase. This compound can either be isomerized or deaminated into Beta-D-fructofuranose 6-phosphate through a glucosamine-fructose-6-phosphate aminotransferase and a glucosamine-6-phosphate deaminase respectively. Glucosamine 6-phosphate undergoes a reversible reaction to glucosamine 1 phosphate through a phosphoglucosamine mutase. This compound is then acetylated through a bifunctional protein glmU to produce a N-Acetyl glucosamine 1-phosphate. N-Acetyl glucosamine 1-phosphate enters the nucleotide sugar synthesis by reacting with UTP and hydrogen ion through a bifunctional protein glmU releasing pyrophosphate and a Uridine diphosphate-N-acetylglucosamine.This compound can either be isomerized into a UDP-N-acetyl-D-mannosamine or undergo a reaction with phosphoenolpyruvic acid through UDP-N-acetylglucosamine 1-carboxyvinyltransferase releasing a phosphate and a UDP-N-Acetyl-alpha-D-glucosamine-enolpyruvate. UDP-N-acetyl-D-mannosamine undergoes a NAD dependent dehydrogenation through a UDP-N-acetyl-D-mannosamine dehydrogenase, releasing NADH, a hydrogen ion and a UDP-N-Acetyl-alpha-D-mannosaminuronate, This compound is then used in the production of enterobacterial common antigens. UDP-N-Acetyl-alpha-D-glucosamine-enolpyruvate is reduced through a NADPH dependent UDP-N-acetylenolpyruvoylglucosamine reductase, releasing a NADP and a UDP-N-acetyl-alpha-D-muramate. The latter is also involved in the D-glutamine and D-glutamate metabolism.

Proteins
Glucose-specific phosphotransferase enzyme IIA component (crr, P69783); Probable bifunctional chitinase/lysozyme (chiA, P13656); Bifunctional protein glmU (glmU, P0ACC7); UDP-N-acetylglucosamine 2-epimerase (wecB, P27828); UDP-N-acetyl-D-mannosamine dehydrogenase (wecC, P27829); Glucosamine--fructose-6-phosphate aminotransferase [isomerizing] (glmS, P17169); Phosphocarrier protein HPr (ptsH, P0AA04); N-acetylglucosamine-6-phosphate deacetylase (nagA, P0AF18); Glucosamine-6-phosphate deaminase (nagB, P0A759); UDP-N-acetylglucosamine 1-carboxyvinyltransferase (murA, P0A749); UDP-N-acetylenolpyruvoylglucosamine reductase (murB, P08373); PTS system N-acetylglucosamine-specific EIICBA component (nagE, P09323); Beta-hexosaminidase (nagZ, P75949); N-acetyl-D-glucosamine kinase (nagK, P75959); Phosphoglucosamine mutase (glmM, P31120); N-acetylmuramic acid 6-phosphate etherase (murQ, P76535); PTS system N-acetylmuramic acid-specific EIIBC component (murP, P77272)

Metabolites
Acetic acid; Acetyl-CoA; Adenosine diphosphate; Adenosine triphosphate; Ammonium; Chitin; Chitobiose; Coenzyme A; D-Lactic acid; Glucosamine 6-phosphate; Glucosamine-1P; Hydrogen Ion; Hydrogen ion; L-Glutamic acid; L-Glutamine; MurNAc; MurNAc-6-P; N-Acetyl-D-Glucosamine 6-Phosphate; N-Acetyl-D-glucosamine; N-Acetyl-glucosamine 1-phosphate; NAD; NADH; NADP; NADPH; Phosphate; Phosphoenolpyruvic acid; Pyrophosphate; UDP-N-acetyl-D-mannosamine; UDP-N-acetyl-α-D-glucosamine-enolpyruvate; UDP-N-acetyl-α-D-mannosaminuronate; UDP-N-acetyl-α-D-muramate; Uridine diphosphate-N-acetylglucosamine; Uridine triphosphate; Water; β-D-fructofuranose 6-phosphate

Steps
1. Chitin + Water => N-Acetyl-D-glucosamine + Chitin; catalyst: Probable bifunctional chitinase/lysozyme (chiA); in Cytosol
2. Chitin + Water => Chitin + Chitobiose; catalyst: Probable bifunctional chitinase/lysozyme (chiA); EC 3.2.1.14; in Cytosol
3. Chitobiose + Water => 2 N-Acetyl-D-glucosamine; catalyst: Beta-hexosaminidase (nagZ); EC 3.2.1.52; in Cytosol
4. N-Acetyl-D-glucosamine + Adenosine triphosphate => N-Acetyl-D-Glucosamine 6-Phosphate + Adenosine diphosphate + Hydrogen Ion; catalyst: N-acetyl-D-glucosamine kinase (nagK); EC 2.7.1.59; in Cytosol
5. N-Acetyl-D-Glucosamine 6-Phosphate + Water => Acetic acid + Glucosamine 6-phosphate; catalyst: N-acetylglucosamine-6-phosphate deacetylase (nagA); EC 3.5.1.25; in Cytosol
6. Glucosamine 6-phosphate <=> Glucosamine-1P; catalyst: Phosphoglucosamine mutase (glmM); EC 5.4.2.10; in Cytosol
7. Acetyl-CoA + Glucosamine-1P => Coenzyme A + Hydrogen Ion + N-Acetyl-glucosamine 1-phosphate; catalyst: fused N-acetylglucosamine-1-phosphate uridyltransferase and glucosamine-1-phosphate acetyltransferase (glmU); EC 2.7.7.23; in Cytosol
8. Hydrogen Ion + Uridine triphosphate + N-Acetyl-glucosamine 1-phosphate => Uridine diphosphate-N-acetylglucosamine + Pyrophosphate; catalyst: fused N-acetylglucosamine-1-phosphate uridyltransferase and glucosamine-1-phosphate acetyltransferase (glmU); in Cytosol
9. Uridine diphosphate-N-acetylglucosamine + Phosphoenolpyruvic acid => Phosphate + UDP-N-acetyl-α-D-glucosamine-enolpyruvate; catalyst: UDP-N-acetylglucosamine 1-carboxyvinyltransferase (murA); EC 2.5.1.7; in Cytosol
10. Hydrogen ion + UDP-N-acetyl-α-D-glucosamine-enolpyruvate + NADPH => NADP + UDP-N-acetyl-α-D-muramate; catalyst: UDP-N-acetylenolpyruvoylglucosamine reductase (murB); EC 1.3.1.98; in Cytosol
11. Uridine diphosphate-N-acetylglucosamine <=> UDP-N-acetyl-D-mannosamine; catalyst: UDP-N-acetylglucosamine 2-epimerase (wecB); EC 5.1.3.14
12. 2 NAD + UDP-N-acetyl-D-mannosamine + Water => UDP-N-acetyl-α-D-mannosaminuronate + 3 Hydrogen Ion + 2 NADH; catalyst: UDP-N-acetyl-D-mannosamine dehydrogenase (wecC); EC 1.1.1.336; in Cytosol
13. Glucosamine 6-phosphate + Water => Ammonium + β-D-fructofuranose 6-phosphate; catalyst: glucosamine-6-phosphate deaminase (nagB); EC 3.5.99.6; in Cytosol
14. β-D-fructofuranose 6-phosphate + L-Glutamine <=> Glucosamine 6-phosphate + L-Glutamic acid; catalyst: D-fructose-6-phosphate aminotransferase (glmS); EC 2.6.1.16
15. N-Acetyl-D-glucosamine [Periplasmic Space] + HPr - phosphorylated [Cytosol] => N-Acetyl-D-Glucosamine 6-Phosphate [Cytosol] + HPr [Cytosol]; catalyst: N-acetylglucosamine PTS permease (nagE) in Inner Membrane; EC 2.7.1.69
16. MurNAc [Periplasmic Space] + HPr - phosphorylated [Cytosol] => HPr [Cytosol] + MurNAc-6-P [Cytosol]; catalyst: N-acetylmuramic acid PTS permease (murP, crr) in Inner Membrane
17. MurNAc-6-P + Water => D-Lactic acid + N-Acetyl-D-Glucosamine 6-Phosphate; catalyst: N-acetylmuramic acid 6-phosphate etherase (murQ); in Cytoplasm

Linked pathways
Secondary Metabolites: Enterobacterial Common Antigen Biosynthesis (SMP0000975) via UDP-N-acetyl-α-D-mannosaminuronate; D-Glutamine and D-Glutamate Metabolism (SMP0000792) via UDP-N-acetyl-α-D-muramate

References
PMID 351635, PMID 4866432, PMID 2457575, PMID 2960675, PMID 8764513, PMID 9205837, PMID 9278503, PMID 16738553, PMID 9143339, PMID 16630633, PMID 2668691, PMID 3284790, PMID 8240271, PMID 2190615, PMID 6395859